# ALOX15
Organism: Homo sapiens
Identifier: P16050
Protein name: Polyunsaturated fatty acid lipoxygenase ALOX15

Regulation collected from pathway and interaction resources:
DDX6 (Probable ATP-dependent RNA helicase DDX6) inhibits ALOX15 [SPIKE; PMID 20884783]
HNRNPK (Heterogeneous nuclear ribonucleoprotein K) inhibits ALOX15 [SPIKE; PMID 20884783]
PCBP1 (Poly(rC)-binding protein 1) inhibits ALOX15 [SPIKE; PMID 20884783]
Signalling regulators without a cited paper, each activates ALOX15: IL4, STAT6 [Wang]
STAT6 (Signal transducer and activator of transcription 6) induces transcription of ALOX15 [ExTRI, GEREDB, HOCOMOCO, JASPAR, TRRUST, DoRothEA confidence A; PMID 10657944, 11509556, 12517954, 18799463, 23285160]
CREBBP (Histone lysine acetyltransferase CREBBP) induces transcription of ALOX15 [SIGNOR, TRRUST; PMID 12517954]
EP300 (Histone acetyltransferase p300) induces transcription of ALOX15 [SIGNOR, TRRUST; PMID 12517954]
HDAC1 (Histone deacetylase 1) represses transcription of ALOX15 [TRRUST; PMID 19198625]
MTA1 (Metastasis-associated protein MTA1) induces transcription of ALOX15 [TRRUST; PMID 19198625]
SPI1 (Transcription factor PU.1) induces transcription of ALOX15 [ExTRI, TRRUST, DoRothEA confidence D; PMID 16320347]
XRCC5 (DNA repair protein Ku80) regulates transcription of ALOX15 [HTRIdb; PMID 11196700]
hsa-miR-660 targets the mRNA of ALOX15 [miRTarBase; PMID 37425043]
Small molecules without a cited paper, each acts on ALOX15: 457193, 4915 [CancerDrugsDB]
Binding partners, no direction known: NR1H3 [KEGG]

Intercellular roles and location: intracellular, plasma membrane, receptor